Automatic matches of the figure's words to Homo sapiens gene names (unchecked): MYD88, IRAK4, IRAK1, TRAF6, IRF5, TAB2, TAB3

Caption: A model of MyD88-dependent TLR signaling events in the presence and absence of IRAK4 kinase activity. A, activation of TLR dimers at membranes leads to rapid recruitment of the TIR adaptor MyD88 and the ordered assembly of an oligomeric signaling platform termed the myddosome, which comprises four layers: 2× molecules of MyD88, 4× molecules of MyD88, 4× molecules of IRAK4, and 4× molecules of IRAK1/2. Myddosome formation facilitates IRAK4 autophosphorylation and subsequent phosphorylation of IRAK1. The E3 Ub ligase, TRAF6, is then thought to simultaneously activate signaling pathways leading to the transcriptional activity of NF-κB, AP-1 and cAMP-response element–binding protein (via the MAPK pathway), and IRF5, which act in concert for the production of inflammatory cytokines. B, in the absence of IRAK4 kinase activity, the myddosome assembles into a more stable complex following TLR activation. The activation of NF-κB and MAPK signaling is only moderately affected by IRAK4 inhibition.
Paper: Interleukin-1 receptor–associated kinase 4 (IRAK4) plays a dual role in myddosome formation and Toll-like receptor signaling. Dominic De Nardo, et al. J Biol Chem. 2018 Sep 28;293(39):15195-15207. PMC6166714, Figure 7
Pathway figure: IRAK4 and MyD88-dependent TLR signaling
